Reaction: cholesterol + 1,2-Diacyl-sn-glycerol = Glyceride + Cholesterol ester
Not balanced or not checked.
Compounds:
- cholesterol (MNXM726122; chebi:16113), C27H46O, charge 0, SMILES CC(C)CCC[C@@H](C)[C@H]1CC[C@H]2[C@@H]3CC=C4C[C@@H](O)CC[C@]4(C)[C@H]3CC[C@]12C
- 1,2-Diacyl-sn-glycerol (MNXM738572; seedM:cpd19004), C5H6O5*2, charge 0, SMILES [*]C(=O)OCC(CO)OC([*])=O
- Glyceride (MNXM733610; seedM:cpd01297), C4H7O4*, charge 0, SMILES [*]C(=O)OCC(O)CO
- Cholesterol ester (MNXM740183; seedM:cpd01664), C28H45O2*, charge 0, SMILES [*]C(=O)O[C@H]1CC[C@@]2(C)C(=CC[C@H]3[C@@H]4CC[C@H]([C@H](C)CCCC(C)C)[C@@]4(C)CC[C@@H]32)C1

The same reaction in each source database:
- ModelSEED: Cholesterol + 1,2-Diacyl-sn-glycerol = Glyceride + Cholesterol ester

Names: 1,2-Diacyl-sn-glycerol:sterol O-acyltransferase

Source identifiers: ModelSEED rxn39356
MetaNetX MNXR182914
